A KEGG ortholog group

Functional classification:
KEGG Orthology (KO) > Not Included in Pathway or Brite > Unclassified: metabolism > Enzymes with EC numbers
Enzymes > 4. Lyases > 4.8  Nitrogen-oxygen lyases > 4.8.1  Hydro-lyases > 4.8.1.1  this ortholog

This ortholog is L-piperazate synthase.
KEGG ortholog K25585
Symbol: ktzT
EC: 4.8.1.1

References:
Du YL et al. A heme-dependent enzyme forms the nitrogen-nitrogen bond in piperazate. Nat Chem Biol 13:836-838 (2017) PMID:28628093
